MNXR95608: 1-octadec-11-enoyl-sn-glycerol 3-phosphate O-acyltransferase ((9Z)-C18:1) (CoA substrate)

Reaction: 1-(11Z)-octadecenoyl,2-(9Z)-octadecenoyl-sn-glycerol 3-phosphate + CoA = (9Z)-octadecenoyl-coa + 1-(11E-octadecenoyl)-sn-glycero-3-phosphate
Not balanced or not checked.
Compounds:
- 1-(11Z)-octadecenoyl,2-(9Z)-octadecenoyl-sn-glycerol 3-phosphate (MNXM145677; biggM:pa18111Z1819Z)
- CoA (MNXM727276; chebi:57287), C21H32N7O16P3S, charge -4, SMILES CC(C)(COP(=O)([O-])OP(=O)([O-])OC[C@H]1O[C@@H](N2C=NC3=C2N=CN=C3N)[C@H](O)[C@@H]1OP(=O)([O-])[O-])[C@@H](O)C(=O)NCCC(=O)NCCS
- (9Z)-octadecenoyl-coa (MNXM728573; biggM:ocdce9coa)
- 1-(11E-octadecenoyl)-sn-glycero-3-phosphate (MNXM732145; slm:000020617), C21H39O7P, charge -2, SMILES CCCCCC/C=C/CCCCCCCCCC(=O)OC[C@@H](O)COP(=O)([O-])[O-]

The same reaction in each source database:
- BiGG AGPATCOA18111Z1819Z (1-octadec-11-enoyl-sn-glycerol 3-phosphate O-acyltransferase ((9Z)-C18:1) (CoA substrate)): Coenzyme A + 1-(11Z)-octadecenoyl,2-(9Z)-octadecenoyl-sn-glycerol 3-phosphate = 1-octadec-11-enoyl-sn-glycerol 3-phosphate + (9Z)-octadecenoyl-coa
